Organism: Homo sapiens

Regulation collected from pathway and interaction resources:
- ERBB2 (Receptor tyrosine-protein kinase erbB-2) acts on [this gene product] [DOMINO, HINT, PhosphoPoint, SPIKE; PMID 16273093, 22973453]
- ZAP70 (Tyrosine-protein kinase ZAP-70) acts on [this gene product] [HPRD, NetPath, PhosphoPoint, SPIKE, Wang; PMID 11891219]
- Binding partners, no direction known: CBL [BioGRID, HINT, HPRD, NetPath, SPIKE, Wang; PMID 11696592, 16623714, 11891219, 17353186, 33617900, 33620036, 12024036]; CD247 [HPRD, NetPath, SPIKE, Wang; PMID 11891219]; EGFR [HINT, Lit-BM-17; PMID 22973453, 24658140, 25402006]

Intercellular roles and location: intracellular, plasma membrane
NetPath pathways: B cell receptor (BCR); T Cell Receptor (TCR)

Target: SLA2
Identifier: Q9H6Q3
Protein name: Src-like-adapter 2